EC 3.5.1.129: N5-(cytidine 5'-diphosphoramidyl)-L-glutamine hydrolase (BRENDA)

Protein in Campylobacter jejuni subsp. jejuni serotype O:2: Cj1417c (Q0P8J7) [Taylor 2017]
Substrates and products in Campylobacter jejuni subsp. jejuni serotype O:2: L-glutamine phosphate is a very poor substrate [Taylor 2017]; N5-(cytidine 5'-diphosphoramidyl)-L-glutamine + H2O -> cytidine 5'-diphosphoramidate + L-glutamate [Taylor 2017]
KM in Campylobacter jejuni subsp. jejuni serotype O:2: 0.028 mM for N5-(cytidine 5'-diphosphoramidyl)-L-glutamine (pH 8.0, 25°C) [Taylor 2017]
kcat in Campylobacter jejuni subsp. jejuni serotype O:2: 0.55 s-1 for N5-(cytidine 5'-diphosphoramidyl)-L-glutamine (pH 8.0, 25°C) [Taylor 2017]
kcat/KM in Campylobacter jejuni subsp. jejuni serotype O:2: 20 mM-1 s-1 for N5-(cytidine 5'-diphosphoramidyl)-L-glutamine (pH 8.0, 25°C) [Taylor 2017]
pH optimum in Campylobacter jejuni subsp. jejuni serotype O:2: 8 (assay at) [Taylor 2017]
Names used in Campylobacter jejuni subsp. jejuni serotype O:2: Cj1417c [Taylor 2017]; gamma-glutamyl-CDP-amidate hydrolase [Taylor 2017]

Protein in Campylobacter jejuni subsp. jejuni serotype O:2 ATCC 700819: Cj1417c (Q0P8J7) [Taylor 2017]
Substrates and products in Campylobacter jejuni subsp. jejuni serotype O:2 ATCC 700819: L-glutamine phosphate is a very poor substrate [Taylor 2017]; N5-(cytidine 5'-diphosphoramidyl)-L-glutamine + H2O -> cytidine 5'-diphosphoramidate + L-glutamate [Taylor 2017]

References:
[Taylor 2017] Taylor, Z.; Brown, H.; Holden, H.; Raushel, F. Biosynthesis of nucleoside diphosphoramidates in Campylobacter jejuni (2017), Biochemistry, 56, 6079-6082 .